Type: small molecule
Organism: Homo sapiens

Curated causal relations that act on it:
ASPA (Aspartoacylase) up-regulates the quantity of [this small molecule] by chemical modification.
  Evidence (PMID 17194761; Homo sapiens): N-acetyl-l-aspartate (NAA) is one of the most abundant amino acid derivatives found in the vertebrate brain, second only to glutamate. Aspartoacylase catalyzes hydrolysis of N-acetyl-l-aspartate to aspartate and acetate in the vertebrate brain.

N-acetyl-L-aspartate(2-) (small molecule) up-regulates the quantity of [this small molecule] as its precursor.
  Evidence (PMID 17194761; Homo sapiens): N-acetyl-l-aspartate (NAA) is one of the most abundant amino acid derivatives found in the vertebrate brain, second only to glutamate. Aspartoacylase catalyzes hydrolysis of N-acetyl-l-aspartate to aspartate and acetate in the vertebrate brain.

Regulated entity: acetic acid
Identifier: CHEBI:15366